GMP + H2O = guanine + D-ribose 5-phosphate
Rhea reaction RHEA:52708

Left side:
- GMP [guanosine 5'-monophosphate(2−)]: CHEBI:58115; formula C10H12N5O8P, charge -2; SMILES Nc1nc2c(ncn2[C@@H]2O[C@H](COP(=O)([O-])[O-])[C@@H](O)[C@H]2O)c(=O)[nH]1
- H2O [water]: CHEBI:15377; formula H2O, charge 0; SMILES O
Right side:
- guanine: CHEBI:16235; formula C5H5N5O, charge 0; SMILES Nc1nc2[nH]cnc2c(=O)[nH]1
- D-ribose 5-phosphate [D-ribofuranose 5-phosphate(2−)]: CHEBI:78346; formula C5H9O8P, charge -2; SMILES O=P([O-])([O-])OC[C@H]1OC(O)[C@H](O)[C@@H]1O
Reaction SMILES (left to right): NC1=NC2=C(N=CN2[C@@H]2O[C@H](COP(=O)([O-])[O-])[C@@H](O)[C@H]2O)C(=O)N1.[H]O[H]>>NC1=NC2=C(N=CN2)C(=O)N1.O=P([O-])([O-])OC[C@H]1OC(O)[C@H](O)[C@@H]1O
Status: approved, chemically balanced.

Enzymes curated in Swiss-Prot (4 proteins, 4 organisms):
- Escherichia coli (strain K12): ppnN, Pyrimidine/purine nucleotide 5'-monophosphate nucleosidase (P0ADR8; experimental; PMID:27941785)
- Escherichia coli O157:H7: ppnN, Pyrimidine/purine nucleotide 5'-monophosphate nucleosidase (P0ADS0; by similarity)
- Escherichia coli O6:H1 (strain CFT073 / ATCC 700928 / UPEC): ppnN, Pyrimidine/purine nucleotide 5'-monophosphate nucleosidase (P0ADR9; by similarity)
- Shigella flexneri: ppnN, Pyrimidine/purine nucleotide 5'-monophosphate nucleosidase (P0ADS1; by similarity)

Literature: PMID:27941785
